MNXR168506: reaction in the MetaNetX namespace

Reaction: dodecanoyl-CoA (MNXM1092909) + 1-heptadecanoyl-sn-glycero-3-phosphate (MNXM1103745) = 1-heptadecanoyl-2-dodecanoyl-sn-glycero-3-phosphate (MNXM66529) + CoA (MNXM727276)
Mass and charge balanced.
Compounds:
- dodecanoyl-CoA (MNXM1092909; chebi:57375), C33H54N7O17P3S, charge -4, SMILES CCCCCCCCCCCC(=O)SCCNC(=O)CCNC(=O)[C@H](O)C(C)(C)COP(=O)([O-])OP(=O)([O-])OC[C@H]1O[C@@H](N2C=NC3=C2N=CN=C3N)[C@H](O)[C@@H]1OP(=O)([O-])[O-]
- 1-heptadecanoyl-sn-glycero-3-phosphate (MNXM1103745; chebi:74554), C20H39O7P, charge -2, SMILES CCCCCCCCCCCCCCCCC(=O)OC[C@@H](O)COP(=O)([O-])[O-]
- 1-heptadecanoyl-2-dodecanoyl-sn-glycero-3-phosphate (MNXM66529; chebi:84427), C32H61O8P, charge -2, SMILES CCCCCCCCCCCCCCCCC(=O)OC[C@H](COP(=O)([O-])[O-])OC(=O)CCCCCCCCCCC
- CoA (MNXM727276; chebi:57287), C21H32N7O16P3S, charge -4, SMILES CC(C)(COP(=O)([O-])OP(=O)([O-])OC[C@H]1O[C@@H](N2C=NC3=C2N=CN=C3N)[C@H](O)[C@@H]1OP(=O)([O-])[O-])[C@@H](O)C(=O)NCCC(=O)NCCS

The same reaction in each source database:
- Rhea 44384: 1-heptadecanoyl-sn-glycero-3-phosphate + dodecanoyl-CoA = 1-heptadecanoyl-2-dodecanoyl-sn-glycero-3-phosphate + CoA
